Reaction: beta-L-ribulofuranose (MNXM1371693) = aldehydo-L-arabinose (MNXM734859)
Mass and charge balanced.

The same reaction in each source database:
- ModelSEED: L-ARABINOSE = L-Ribulose

Names: L-arabinose isomerase; ARABISOM-RXN.c; L-arabinose aldose-ketose-isomerase; L-arabinose ketol-isomerase
EC numbers: 5.3.1.4 (L-arabinose isomerase)
Source identifiers: ModelSEED rxn19175
MetaNetX MNXR198293
